Menaquinone biosynthesis in Coxiella burnetii (strain RSA 493 / Nine Mile phase I)

Class: Quinol/quinone metabolism

Sub-pathway: menaquinol from 1,4-dihydroxy-2-naphthoate
Step 2 of 2: Ubiquinone/menaquinone biosynthesis C-methyltransferase UbiE, gene ubiE (CBU_2017), UniProt Q83A90, EC 2.1.1.163, 2.1.1.201
  a 2-demethylmenaquinol + S-adenosyl-L-methionine = a menaquinol + S-adenosyl-L-homocysteine + H(+) [RHEA:42640]
  a 2-methoxy-6-(all-trans-polyprenyl)benzene-1,4-diol + S-adenosyl-L-methionine = a 5-methoxy-2-methyl-3-(all-trans-polyprenyl)benzene-1,4-diol + S-adenosyl-L-homocysteine + H(+) [RHEA:28286]
  Evidence for the pathway: by sequence model
